Reaction: ent-copalyl-diphosphate diphosphate-lyase (ent-cassa-12,15-diene-forming)
KEGG reaction R09119

Equation:
ent-Copalyl diphosphate <=> ent-Cassa-12,15-diene + Diphosphate

Compounds:
Diphosphate (C00013, H4P2O7)
ent-Copalyl diphosphate (C06089, C20H36O7P2)
ent-Cassa-12,15-diene (C18226, C20H32)

Substrate-product pairs:
ent-Copalyl diphosphate / ent-Cassa-12,15-diene (RC02437)

Pathways:
Diterpenoid biosynthesis (map00904)
Biosynthesis of secondary metabolites (map01110)

Enzymes:
ent-cassa-12,15-diene synthase (EC 4.2.3.28)

Orthologs:
ent-cassa-12,15-diene synthase (KSL7, DTC1, K14036)

Cross-references:
RHEA: 25535
